Pathway figure: Upstream nutrient signaling to mTORC1 and AMPK
Paper: Autophagy regulation by nutrient signaling. Ryan C Russell, et al. Cell Res. 2014 Jan;24(1):42-57. PMC3879708, F2
Automatic matches of the figure's words to Homo sapiens gene names (unchecked): TSC2, TSC1, RHEB, BNIP3

Caption: Upstream nutrient signaling to mTORC1 and AMPK. Nutrient starvation results in the inactivation of mTORC1. Oxygen or nutrient deficiency can activate AMPK through ADP:AMP accumulation, negatively regulating mTORC1 through either AMPK-mediated phosphorylation of mTORC1 or activation of the upstream repressor TSC. Limited oxygen also upregulates hypoxia-responsive genes, which are capable of suppressing mTORC1 signaling through the activation of TSC or inhibition of Rheb. Amino-acid withdrawal or inactivation of the PI3K pathway inhibits mTORC1 signaling through negatively regulating the activation of mTORC1 at the lysosome by Rag GTPases and Rheb.
